EC 3.2.1.23: beta-galactosidase (BRENDA) (part 6 of 15)
Reaction: beta-D-galactopyranosyl-(1-4)-beta-D-galactopyranosyl-(1-6)-beta-D-galactopyranosyl-(1-3)-beta-D-galactopyranose + 3 H2O = 4 beta-D-galactopyranose

Saad, R.R. Purification and some properties of beta-galactosidase from Aspergillus japonicus (2004), Ann. Microbiol., 54, 299-306.
Organisms: Aspergillus japonicus
Substrates and products: lactose + H2O -> D-glucose + D-galactose
Molecular weight: 27000 Da
pH optimum: 5.2
Temperature optimum: 45 °C
Thermal stability: 45 °C (4 h, 65% loss of activity with lactose as substrate); 50 °C (t1/2: 3 h); 60 °C (t1/2: 1 h)
Application: biotechnology (the enzyme is suitable for obtaining fermentable sugars from whey wastes)

Sörensen, H.P.; Porsgaard, T.K.; Kahn, R.A.; Stougaard, P.; Mortensen, K.K.; Johnsen, M.G. Secreted beta-galactosidase from a Flavobacterium sp. isolated from a low-temperature environment (2006), Appl. Microbiol. Biotechnol., 70, 548-557.
Organisms: Flavobacterium sp., Flavobacterium sp. 4214
Localisation: cytoplasm (secreted from the cytoplasm, probably through an N-terminal signaling sequence) [Flavobacterium sp.]
Subunits: x * 114300, calculated from sequence [Flavobacterium sp.]
Molecular weight: 114300 Da (x * 114300, calculated from sequence) [Flavobacterium sp.]
Temperature optimum: 42 °C [Flavobacterium sp.]
Thermal stability: 25 °C (short-term stability above 25°C) [Flavobacterium sp.]
Cloning: expression in Escherichia coli [Flavobacterium sp.]

Kim, C.S.; Ji, E.S.; Oh, D.K. A new kinetic model of recombinant beta-galactosidase from Kluyveromyces lactis for both hydrolysis and transgalactosylation reactions (2004), Biochem. Biophys. Res. Commun., 316, 738-743.
Organisms: Kluyveromyces lactis
Substrates and products: lactose + H2O -> D-glucose + D-galactose (the lactose hydrolysis reaction takes place concomitantly with the transgalactosylation reaction at high substrate concentrations)
Inhibitors (-): galactose (acts as an inhibitor at low concentrations of galactose and lactose, but does not inhibit the activity of beta-galactosidase at high concentrations of galactose (above 50 mM) and lactose (above 100 mM))

Vera, A.; Aris, A.; Daura, X.; Martinez, M.A.; Villaverde, A. Engineering the E. coli beta-galactosidase for the screening of antiviral protease inhibitors (2005), Biochem. Biophys. Res. Commun., 329, 453-456.
Organisms: Escherichia coli
Protein: lacZ (P00722)
Variants: engineering the Escherichia coli beta-galactosidase for the screening of antiviral protease inhibitors. Identification of a new accomodation site between amino acids 581 and 582, in a solvent-exposed and flexible beta-turn of domain III. the replacement of the model peptide reproducing the matrix-capsid (p17/p24) gag cleavage sequence renders a highly active and efficiently digested chimeric construct. The use of this insertion site, that increases the cleavage potential of this reporter enzyme, can improve the sensitivity and dynamic range of the antiviral drug assay

Batra, N.; Singh, J.; Joshi, A.; Sobti, R.C. Improved properties of Bacillus coagulans beta-galactosidase through immobilization (2005), Eng. Life Sci., 5, 581-584.
Organisms: Weizmannia coagulans, Weizmannia coagulans RCS3
Temperature optimum: 65 °C (free enzyme or enzyme immobilized on calcium alginate) [Weizmannia coagulans]; 70 °C (enzyme immobilized on DEAE-cellulose) [Weizmannia coagulans]
pH stability: 6.5-11 (enzyme immobilized on calcium alginate) [Weizmannia coagulans]
Thermal stability: 65 °C (t1/2: 14.5 for enzyme immobilized on calcium alginate, 2 h for free enzyme) [Weizmannia coagulans]
Stability: enzyme immobilized by DEAE-cellulose and calcium alginate allows a 47% and 70% lactose hydrolysis, respectively, to be achieved within 48 h after repeated use for twenty times [Weizmannia coagulans]

Jurado, E.; Camacho, F.; Luzon, G.; Vicaria, J.M. Kinetic models of activity for b-galactosidases: influence of pH, ionic concentration and temperature (2004), Enzyme Microb. Technol., 34, 33-40.
Organisms: Kluyveromyces lactis, Kluyveromyces marxianus
Substrates and products: o-nitrophenyl-beta-D-galactoside + H2O -> o-nitrophenol + beta-D-galactose [Kluyveromyces marxianus, Kluyveromyces lactis]
pH stability: proposal of two kinetic models to explain the behaviour of the enzymatic activity versus pH, implying the dissociation of one or two protons of the enzyme [Kluyveromyces marxianus, Kluyveromyces lactis]
Thermal stability: thermal deactivation is fit to a kinetic model [Kluyveromyces marxianus, Kluyveromyces lactis]
Names used: Lactozym 3000L [Kluyveromyces marxianus]; Maxilact-L/2000 [Kluyveromyces lactis]

Yoon, J.H.; Mckenzie, D. A comparison of the activities of three beta-galactosidases in aqueous-organic solvent mixtures (2005), Enzyme Microb. Technol., 36, 439-446.
Organisms: Aspergillus oryzae, Escherichia coli, Kluyveromyces marxianus
Substrates and products: o-nitrophenyl-beta-D-galactoside + H2O -> o-nitrophenol + beta-D-galactose (no hydrolysis activity is observed in 1,4-dioxane, methylsulphoxide, N,N-dimethylformamide, or pyridine) [Escherichia coli, Kluyveromyces marxianus, Aspergillus oryzae]
Inhibitors (-): o-nitrophenyl-beta-D-galactoside [Aspergillus oryzae, Escherichia coli, Kluyveromyces marxianus]
Ki: 0.23 mM for o-nitrophenyl-beta-D-galactoside (30°C, in 50 mM imidazole/HCl buffer containing 1 mM MgCl2, 145 mM NaCl and 4 mM dithiothreitol at pH 6.5) [Kluyveromyces marxianus]; 0.28 mM for o-nitrophenyl-beta-D-galactoside (37°C, in 50 mM sodium acetate/acetic acid buffer at pH 4.5) [Aspergillus oryzae]; 0.3 mM for o-nitrophenyl-beta-D-galactoside (30°C, solvent: 2-methyoxyethyl acetate, 50% v/v organic solvent-buffer mixture) [Kluyveromyces marxianus]; 0.3 mM for o-nitrophenyl-beta-D-galactoside (30°C, solvent: acetone, 50% v/v organic solvent-buffer mixture) [Kluyveromyces marxianus]; 0.3 mM for o-nitrophenyl-beta-D-galactoside (30°C, solvent: monoglyme, 50% v/v organic solvent-buffer mixture) [Kluyveromyces marxianus]; 0.3 mM for o-nitrophenyl-beta-D-galactoside (30°C, solvent: triethyl phosphate, 50% v/v organic solvent-buffer mixture) [Kluyveromyces marxianus]; 0.3 mM for o-nitrophenyl-beta-D-galactoside (37°C, in 50 mM imidazole/HCl buffer containing 1 mM MgCl2, 145 mM NaCl and 4 mM dithiothreitol at pH 7.0) [Escherichia coli]; 0.35 mM for o-nitrophenyl-beta-D-galactoside (30°C, solvent: triglyme, 50% v/v organic solvent-buffer mixture) [Kluyveromyces marxianus]; 0.4 mM for o-nitrophenyl-beta-D-galactoside (37°C, solvent: 2-methyoxyethyl acetate, 50% v/v organic solvent-buffer mixture) [Escherichia coli]; 0.42 mM for o-nitrophenyl-beta-D-galactoside (30°C, solvent: acetonitrile, 50% v/v organic solvent-buffer mixture) [Kluyveromyces marxianus]; 0.58 mM for o-nitrophenyl-beta-D-galactoside (30°C, solvent: diglyme, 50% v/v organic solvent-buffer mixture) [Kluyveromyces marxianus]; 0.59 mM for o-nitrophenyl-beta-D-galactoside (30°C, solvent: trimethyl phosphate, 50% v/v organic solvent-buffer mixture) [Kluyveromyces marxianus]; 0.61 mM for o-nitrophenyl-beta-D-galactoside (37°C, solvent: acetone, 50% v/v organic solvent-buffer mixture) [Escherichia coli]; 0.81 mM for o-nitrophenyl-beta-D-galactoside (37°C, solvent: acetonitrile, 50% v/v organic solvent-buffer mixture) [Aspergillus oryzae]; 0.83 mM for o-nitrophenyl-beta-D-galactoside (37°C, solvent: trimethyl phosphate, 50% v/v organic solvent-buffer mixture) [Escherichia coli]; 0.87 mM for o-nitrophenyl-beta-D-galactoside (37°C, solvent: tetraglyme, 50% v/v organic solvent-buffer mixture) [Aspergillus oryzae]; 0.97 mM for o-nitrophenyl-beta-D-galactoside (30°C, solvent: diethyleneglycol diethyl ether, 50% v/v organic solvent-buffer mixture) [Kluyveromyces marxianus]; 0.99 mM for o-nitrophenyl-beta-D-galactoside (30°C, solvent: tetraglyme, 50% v/v organic solvent-buffer mixture) [Kluyveromyces marxianus]; 1.04 mM for o-nitrophenyl-beta-D-galactoside (37°C, solvent: monoglyme, 50% v/v organic solvent-buffer mixture) [Escherichia coli]; 1.09 mM for o-nitrophenyl-beta-D-galactoside (37°C, solvent: diglyme, 50% v/v organic solvent-buffer mixture) [Aspergillus oryzae]; 1.21 mM for o-nitrophenyl-beta-D-galactoside (37°C, solvent: acetonitrile, 50% v/v organic solvent-buffer mixture) [Escherichia coli]; 1.38 mM for o-nitrophenyl-beta-D-galactoside (37°C, solvent: acetone, 50% v/v organic solvent-buffer mixture) [Aspergillus oryzae]; 1.4 mM for o-nitrophenyl-beta-D-galactoside (37°C, solvent: trimethyl phosphate, 50% v/v organic solvent-buffer mixture) [Aspergillus oryzae]; 1.44 mM for o-nitrophenyl-beta-D-galactoside (37°C, solvent: diethyleneglycol diethyl ether, 50% v/v organic solvent-buffer mixture) [Escherichia coli]; 1.55 mM for o-nitrophenyl-beta-D-galactoside (37°C, solvent: diethyleneglycol diethyl ether, 50% v/v organic solvent-buffer mixture) [Aspergillus oryzae]; 1.64 mM for o-nitrophenyl-beta-D-galactoside (37°C, solvent: triglyme, 50% v/v organic solvent-buffer mixture) [Aspergillus oryzae]; 1.67 mM for o-nitrophenyl-beta-D-galactoside (37°C, solvent: tetraglyme, 50% v/v organic solvent-buffer mixture) [Escherichia coli]; 1.71 mM for o-nitrophenyl-beta-D-galactoside (37°C, solvent: diglyme, 50% v/v organic solvent-buffer mixture) [Escherichia coli]; 1.76 mM for o-nitrophenyl-beta-D-galactoside (37°C, solvent: monoglyme, 50% v/v organic solvent-buffer mixture) [Aspergillus oryzae]
Ki: 1.84 mM for o-nitrophenyl-beta-D-galactoside (37°C, solvent: triethyl phosphate, 50% v/v organic solvent-buffer mixture) [Escherichia coli]; 2.07 mM for o-nitrophenyl-beta-D-galactoside (37°C, solvent: 2-methyoxyethyl acetate, 50% v/v organic solvent-buffer mixture) [Aspergillus oryzae]; 2.92 mM for o-nitrophenyl-beta-D-galactoside (37°C, solvent: triethyl phosphate, 50% v/v organic solvent-buffer mixture) [Aspergillus oryzae]; 3.38 mM for o-nitrophenyl-beta-D-galactoside (37°C, solvent: triglyme, 50% v/v organic solvent-buffer mixture) [Escherichia coli]
Organic solvents: 2-methyoxyethyl acetate (37°C, 50% v/v organic solvent-buffer mixture, 5 min, about 70% loss of activity) [Escherichia coli, Aspergillus oryzae]; Acetone (37°C, 50% v/v organic solvent-buffer mixture, 5 min, about 60% loss of activity) [Escherichia coli]; Acetone (37°C, 50% v/v organic solvent-buffer mixture, 5 min, about 75% loss of activity) [Aspergillus oryzae]; acetonitrile (37°C, 50% v/v organic solvent-buffer mixture, 5 min, about 60% loss of activity) [Escherichia coli]; acetonitrile (37°C, 50% v/v organic solvent-buffer mixture, 5 min, about 70% loss of activity) [Aspergillus oryzae]; diethyleneglycol diethyl ether (37°C, 50% v/v organic solvent-buffer mixture, 5 min,about 60% loss of activity) [Escherichia coli]; diethyleneglycol diethyl ether (37°C, 50% v/v organic solvent-buffer mixture, 5 min,about 90% loss of activity) [Aspergillus oryzae]; diglyme (37°C, 50% v/v organic solvent-buffer mixture, 5 min, about 60% loss of activity) [Escherichia coli]; diglyme (37°C, 50% v/v organic solvent-buffer mixture, 5 min, about 80% loss of activity) [Aspergillus oryzae]; monoglyme (37°C, 50% v/v organic solvent-buffer mixture, 5 min, about 50% loss of activity) [Escherichia coli]; monoglyme (37°C, 50% v/v organic solvent-buffer mixture, 5 min, about 75% loss of activity) [Aspergillus oryzae]; tetraglyme (37°C, 50% v/v organic solvent-buffer mixture, 5 min, about 40% loss of activity) [Escherichia coli]; tetraglyme (37°C, 50% v/v organic solvent-buffer mixture, 5 min, about 75% loss of activity) [Aspergillus oryzae]; triethyl phosphate (37°C, 50% v/v organic solvent-buffer mixture, 5 min, about 40% loss of activity) [Escherichia coli]; triethyl phosphate (37°C, 50% v/v organic solvent-buffer mixture, 5 min, about 75% loss of activity) [Aspergillus oryzae]; triglyme (37°C, 50% v/v organic solvent-buffer mixture, 5 min, about 75% loss of activity) [Escherichia coli]; triglyme (37°C, 50% v/v organic solvent-buffer mixture, 5 min, about 80% loss of activity) [Aspergillus oryzae]; trimethyl phosphate (37°C, 50% v/v organic solvent-buffer mixture, 5 min, about 60% loss of activity) [Escherichia coli]; trimethyl phosphate (37°C, 50% v/v organic solvent-buffer mixture, 5 min, about 75% loss of activity) [Aspergillus oryzae]
Renaturation: beta-galactosidase activity in 80% v/v buffer tetraglyme after 11 h is 9% of the initial activity of the enzyme in 50 mM imidazole/HCl buffer containing 1 mM MgCl2, 145 mM NaCl and 4 mM dithiothreitol at pH 7.0. The recovered activity of the enzyme, measured after dialysis is approximately 45% of the initial activity [Escherichia coli]

Ladero, M.; Ferrero, R.; Vian, A.; Santos, A.; Garcia-Ochoa, F. Kinetic modelling of the thermal and pH inactivation of a thermostable beta-galactosidase from Thermus sp. strain T2 (2005), Enzyme Microb. Technol., 37, 505-513.
Organisms: Thermus sp.
Substrates and products: lactose + H2O -> D-glucose + D-galactose; o-nitrophenyl-beta-D-galactoside + H2O -> o-nitrophenol + beta-D-galactose
pH stability: 6 (most stable at)
Thermal stability: 60 °C (20 h, about 20% loss of activity. 80 h, about 45% loss of activity); 70 °C (20 h, about 45% loss of activity. 40 h, about 80% loss of activity); 80 °C (2.5 h, about 50% loss of activity); 90 °C (2 h, complete loss of activity); 100 °C (3 min, about 70% loss of activity); 110 °C (3 min, about 90% loss of activity)
Stability: kinetic modelling of the thermal and pH inactivation

Ladero, M.; Santos, A.; Garcia-Ochoa, F. Kinetic modelling of the thermal inactivation of an industrial beta-galactosidase from Kluyveromyces fragilis (2006), Enzyme Microb. Technol., 38, 1-9.
Organisms: Kluyveromyces marxianus
pH stability: 7 (the enzyme is approximately twice more stable at pH 7 than at pH 6)
Stability: the enzyme is more stable at 5 mM phosphate than at 50 mM phosphate Ca2+ destabilizes lactose and 2-mercaptoethanol stabilize

Bobrov, A.G.; Perry, R.D. Yersinia pestis lacZ expresses a beta-galactosidase with low enzymatic activity (2006), FEMS Microbiol. Lett., 255, 43-51.
Organisms: Yersinia pestis
Substrates and products: o-nitrophenyl-beta-D-galactoside + H2O -> o-nitrophenol + beta-D-galactose (lacZ expresses a beta-galactosidase with extremely low enzymatic activity)

Taniguchi, A.Y.; Takano, K. Purification and properties of b-galactosidase from Tilapia intestine: Digestive enzyme of Tilapia-X (2004), Fish. Sci., 70, 688-694.
Organisms: Oreochromis niloticus
Substrates and products: agarose + H2O -> beta-D-galactose + ?; galactan + H2O -> beta-D-galactose + ?; p-nitrophenyl-beta-D-galactoside + H2O -> p-nitrophenol + beta-D-galactose; p-nitrophenyl-beta-D-glucuronide + H2O -> p-nitrophenol + beta-D-glucose (60% of the activity with p-nitrophenyl-beta-D-galactoside)
Metals and ions: Al3+ (1 mM, 30% activation)
Inhibitors (-): Cd2+ (1 mM, 39% inhibition); CH2ICOOH (1 mM, 50% inhibition); Cu2+ (1 mM, 16% inhibition); Hg2+ (1 mM, complete inhibition); Mg2+ (1 mM, 31% inhibition); Ni2+ (1 mM, 16% inhibition); p-chloromercuribenzoate (1 mM, complete inhibition); Pb2+ (1 mM, 66% inhibition)
KM: 6.25 mM for p-nitrophenyl-beta-D-galactoside
Specific activity: 168.6 µmol/min/mg
Source tissue: intestinal juice (most of the activity detected in intestinal juice); intestine (the enzyme is secreted by the upper and middle parts of the intestine)
Subunits: monomer (1 * 71000, SDS-PAGE)
Molecular weight: 71000 Da (gel filtration)
pH optimum: 5
Temperature optimum: 40 °C
pI: 6.7 (electrofocusing, pH-range: 3-10)
pH stability: 3 (30 min, 50% loss of activity); 4 (30 min, 30% loss of activity); 5-7 (30 min, stable); 8 (30 min, 30% loss of activity); 9 (30 min, 50% loss of activity)
Thermal stability: 50 °C (30 min, stable below); 60 °C (30 min, about 40% loss of activity); 70 °C (30 min, about 70% loss of activity); 80 °C (30 min, about 90% loss of activity)

Bistoni, O.; Emiliani, C.; Agea, E.; Russano, A.M.; Mencarelli, S.; Orlacchio, A.; Spinozzi, F. Biochemical and immunological characterization of pollen-derived beta-galactosidase reveals a new cross-reactive class of allergens among Mediterranean trees (2005), Int. Arch. Allergy Immunol., 136, 123-133.
Organisms: Cupressus sempervirens, Hesperocyparis arizonica, Olea europaea
Natural substrates and products: the enzyme stimulates the proliferation of T cells from allergic subjects, and favor the emergence of CD4+ T cell clones with specific in vitro reactivity to beta-galactosidase. The enzyme may represent the major native allergen among Mediterranean trees [Olea europaea, Cupressus sempervirens, Hesperocyparis arizonica]
Source tissue: pollen [Olea europaea, Cupressus sempervirens, Hesperocyparis arizonica]
Post-translational modification: glycoprotein [Olea europaea, Cupressus sempervirens, Hesperocyparis arizonica]

Tello-Solis, S.R.; Jimenez-Guzman, J.; Sarabia-Leos, C.; Gomez-Ruiz, L.; Cruz-Guerrero, A.E.; Rodriguez-Serrano, G.M.; Garcia-Garibay, M. Determination of the secondary structure of Kluyveromyces lactis beta-galactosidase by circular dichroism and its structure-activity relationship as a function of the pH (2005), J. Agric. Food Chem., 53, 10200-10204.
Organisms: Kluyveromyces lactis
Natural substrates and products: lactose + H2O -> D-glucose + D-galactose
Substrates and products: 2-nitrophenyl beta-D-galactopyranoside + H2O -> 2-nitrophenol + beta-D-galactose; structure-activity relationship as a function of the pH, overview; o-nitrophenyl-beta-D-galactoside + H2O -> o-nitrophenol + beta-D-galactose
Specific activity: 1709 µmol/min/mg (purified commercial preparation)
Source tissue: commercial preparation
Subunits: secondary structure by circular dichroism, the enzyme is a beta-type protein, having 22% beta-turns, 14% parallel beta-sheet, 25% antiparallel beta-sheet,34% unordered structure, and only 5% alpha-helix, structure-function relationship, highest secondary structure content at pH 6.5-7.0, overview
Molecular weight: according to its CD spectrum, beta-galactosidase is mainly a beta-type protein. The antiparallel beta-sheet appears as the amino type of regular conformation (25%)
pH optimum: 7.5 (structure-activity relationship as a function of the pH, overview)
pH range: 5.5-8.5
Temperature optimum: 37 °C (assay at)
Names used: lactase

Nguyen, T.; Splechtna, B.; Steinboeck, M.; Kneifel, W.; Lettner, H.P.; Kulbe, K.D.; Haltrich, D. Purification and characterization of two novel beta-galactosidases from Lactobacillus reuteri (2006), J. Agric. Food Chem., 54, 4989-4998.
Organisms: Limosilactobacillus reuteri, Limosilactobacillus reuteri L103, Limosilactobacillus reuteri L461
Substrates and products: 4-methylumbelliferyl beta-D-galactoside + H2O -> 4-methylumbelliferone + beta-D-galactose [Limosilactobacillus reuteri, Limosilactobacillus reuteri L461, Limosilactobacillus reuteri L103]; lactose + H2O -> D-glucose + D-galactose [Limosilactobacillus reuteri, Limosilactobacillus reuteri L461, Limosilactobacillus reuteri L103]; o-nitrophenyl-beta-D-galactoside + H2O -> o-nitrophenol + beta-D-galactose [Limosilactobacillus reuteri, Limosilactobacillus reuteri L461, Limosilactobacillus reuteri L103]
Metals and ions: K+ (either 10 mM K+ or 10 mM Na+ is required for maximal activity, strain L103) [Limosilactobacillus reuteri]; K+ (either 10 mM K+ or 10 mM Na+ is required for maximal activity, strain L461) [Limosilactobacillus reuteri]; Na+ (either 10 mM K+ or 10 mM Na+ is required for maximal activity, strain L103) [Limosilactobacillus reuteri]; Na+ (either 10 mM K+ or 10 mM Na+ is required for maximal activity, strain L461) [Limosilactobacillus reuteri]
Activators (+): 2-mercaptoethanol (1 mM, slight activation (6%), strain L461) [Limosilactobacillus reuteri]; 2-mercaptoethanol (1 mM, slight activation (9%), strain L103) [Limosilactobacillus reuteri]
Inhibitors (-): 1,4-dithiothreitol (10 mM, 41% inhibition, strain L103; 10 mM, 58% inhibition, strain L461) [Limosilactobacillus reuteri]; 2-mercaptoethanol (10 mM, 22% inhibition, strain 461) [Limosilactobacillus reuteri]; Ca2+ (1 mM in presence of 10 mM Na+, 30% inhibition, strain L461) [Limosilactobacillus reuteri]; Cu2+ (10 mM Cu2+ in presence of 10 mM Na+, complete inhibition, strain L103; 10 mM Cu2+ in presence of 10 mM Na+, complete inhibition, strain L461) [Limosilactobacillus reuteri]; D-galactose (strain L103; strain L461) [Limosilactobacillus reuteri]; EDTA (0.1 mM, 85% inhibition, strain L461; 0.1 mM, 90% inhibition, strain L103) [Limosilactobacillus reuteri]; Fe2+ (1 mM in presence of 10 mM Na+, 30% inhibition, strain L461) [Limosilactobacillus reuteri]; glucose (strain L461) [Limosilactobacillus reuteri]; Urea (10 mM, 10% inhibition, strain L103; 10 mM, 11% inhibition, strain L461) [Limosilactobacillus reuteri]; Zn2+ (10 mM Cu2+ in presence of 10 mM Na+, complete inhibition, strain L461) [Limosilactobacillus reuteri]
Ki: 89 mM for D-galactose (pH 6.5, 30°C, substrate: lactose, strain L461) [Limosilactobacillus reuteri]; 115 mM for D-galactose (pH 6.5, 30°C, substrate: o-nitrophenyl-beta-D-galactoside, strain L461) [Limosilactobacillus reuteri]; 188 mM for D-galactose (pH 6.5, 30°C, substrate: lactose, strain L103) [Limosilactobacillus reuteri]; 683 mM for D-glucose (pH 6.5, 30°C, substrate: o-nitrophenyl-beta-D-galactoside, strain L461) [Limosilactobacillus reuteri]
KM: 0.98 mM for o-nitrophenyl-beta-D-galactoside (pH 6.5, 30°C, strain L461) [Limosilactobacillus reuteri]; 31 mM for lactose (pH 6.5, 30°C, strain L461) [Limosilactobacillus reuteri]; 60 mM for lactose (pH 6.5, 30°C, strain L103) [Limosilactobacillus reuteri]
kcat: 13 s-1 for lactose (pH 6.5, 30°C, strain L103) [Limosilactobacillus reuteri]; 58 s-1 for lactose (pH 6.5, 30°C, strain L461) [Limosilactobacillus reuteri]; 338 s-1 for o-nitrophenyl-beta-D-galactoside (pH 6.5, 30°C, strain L461) [Limosilactobacillus reuteri]
Specific activity: 158 µmol/min/mg (strain L103) [Limosilactobacillus reuteri]; 180 µmol/min/mg (strain L461) [Limosilactobacillus reuteri]
Localisation: intracellular [Limosilactobacillus reuteri]
Subunits: dimer (1 * 35000 + 1 * 72000, strain L103, SDS-PAGE) [Limosilactobacillus reuteri]; dimer (1 * 35000 + 1 * 72000, strain L461, SDS-PAGE) [Limosilactobacillus reuteri]
Molecular weight: 35000 Da (1 * 35000 + 1 * 72000, strain L103, SDS-PAGE) [Limosilactobacillus reuteri]; 35000 Da (1 * 35000 + 1 * 72000, strain L461, SDS-PAGE) [Limosilactobacillus reuteri]; 72000 Da (1 * 35000 + 1 * 72000, strain L103, SDS-PAGE) [Limosilactobacillus reuteri]; 72000 Da (1 * 35000 + 1 * 72000, strain L461, SDS-PAGE) [Limosilactobacillus reuteri]; 105000 Da (strain L103, non-denaturing PAGE) [Limosilactobacillus reuteri]; 105000 Da (strain L461, non-denaturing PAGE) [Limosilactobacillus reuteri]
pH optimum: 6.5 (hydrolysis of lactose, strain L461) [Limosilactobacillus reuteri]; 8 (hydrolysis of lactose and o-nitrophenyl-beta-D-galactoside, strain L103) [Limosilactobacillus reuteri]; 8 (hydrolysis of o-nitrophenyl-beta-D-galactoside, strain L461) [Limosilactobacillus reuteri]
pH range: 5.5-8.8 (pH 5.5: about 50% of maximal activity, pH 8.8: about 60% of maximal activity, hydrolysis of lactose, strain L461) [Limosilactobacillus reuteri]; 6-9 (pH 6.0: about 40% of maximal activity, pH 9.0: about 70% of maximal activity, hydrolysis of lactose, strain L103) [Limosilactobacillus reuteri]; 6-8.5 (pH 6.0: about 40% of maximal activity, pH 8.5: about 60% of maximal activity, hydrolysis of o-nitrophenyl-beta-D-galactoside, strain L103) [Limosilactobacillus reuteri]; 6.2-8.5 (pH 6.2: about 60% of maximal activity, pH 8.5: about 75% of maximal activity, hydrolysis of o-nitrophenyl-beta-D-galactoside, strain L461) [Limosilactobacillus reuteri]
Temperature optimum: 45 °C (hydrolysis of lactose and o-nitrophenyl-beta-D-galactoside, strain L461) [Limosilactobacillus reuteri]; 45 °C (hydrolysis of lactose, strain L103) [Limosilactobacillus reuteri]; 50 °C (hydrolysis of o-nitrophenyl-beta-D-galactoside, strain L103) [Limosilactobacillus reuteri]
Temperature range: 20-60 °C (20°C: about 55% of maximal activity, 55°C: about 30% of maximal activity, hydrolysis of lactose, strain L461) [Limosilactobacillus reuteri]; 20-55 °C (20°C: about 40% of maximal activity, 55°C: about 50% of maximal activity, hydrolysis of lactose, strain L103) [Limosilactobacillus reuteri]; 30-60 °C (30°C: about 40% of maximal activity, 60°C: about 60% of maximal activity, hydrolysis of o-nitrophenyl-beta-D-galactoside, strain L103) [Limosilactobacillus reuteri]; 35-60 °C (35°C: about 55% of maximal activity, 60°C: about 60% of maximal activity, hydrolysis of o-nitrophenyl-beta-D-galactoside, strain L461) [Limosilactobacillus reuteri]
pI: 3.84 (isoelectric focusing, pH-range 3-10, strain L461) [Limosilactobacillus reuteri]; 4.6-4.8 (isoelectric focusing, pH-range 3-10, strain L103) [Limosilactobacillus reuteri]
pH stability: 5.5 (37°C, 3 h, about 60% loss of activity, strain L103) [Limosilactobacillus reuteri]; 6 (37°C, 10% loss of activity after 3 h, 40% loss of activity after 20 h, strain L103) [Limosilactobacillus reuteri]; 6-6.5 (enzyme is most stable between pH 6.0 and pH 6.5, strain L461) [Limosilactobacillus reuteri]; 7 (37°C, 3 h, complete inactivation, strain L103) [Limosilactobacillus reuteri]
Thermal stability: thermal stability is improved in presence of MgCl2, strain L103 [Limosilactobacillus reuteri]; thermal stability is improved in presence of MgCl2, strain L461 [Limosilactobacillus reuteri]; 25 °C (pH 6.0, 48 h, about 20% loss of activity, strain L103) [Limosilactobacillus reuteri]; 25 °C (pH 6.5, 48 h, stable below, strain L461) [Limosilactobacillus reuteri]; 30 °C (pH 6.0, 48 h, about 40% loss of activity, strain L103) [Limosilactobacillus reuteri]; 30 °C (pH 6.5, 48 h, about 30% loss of activity, strain L461) [Limosilactobacillus reuteri]; 37 °C (pH 6.0, 48 h, about 70% loss of activity, strain L103) [Limosilactobacillus reuteri]; 37 °C (pH 6.5, 48 h, about 50% loss of activity, strain L461) [Limosilactobacillus reuteri]; 45 °C (pH 6.0, 48 h, complete loss of activity, strain L103) [Limosilactobacillus reuteri]; 45 °C (pH 6.5, 48 h, complete loss of activity, strain L461) [Limosilactobacillus reuteri]

Kim, C.S.; Ji, E.S.; Oh, D.K. Characterization of a thermostable recombinant beta-galactosidase from Thermotoga maritima (2004), J. Appl. Microbiol., 97, 1006-1014.
Organisms: Thermotoga maritima
Substrates and products: lactose + H2O -> D-glucose + D-galactose; o-nitrophenyl-beta-D-galactoside + H2O -> o-nitrophenol + beta-D-galactose
Metals and ions: Mn2+ (most effective divalent cation for beta-galactosidase activity on both o-nitrophenyl-beta-D-galactoside and lactose)
KM: enzyme displays non-Michaelis-Menten reaction kinetics with substrate activation for lactose, which is explained by simultaneous reactions of hydrolysis and transgalactosylation; 0.33 mM for o-nitrophenyl-beta-D-galactoside (80°C)
Subunits: x * 129501, calculated from sequence
Molecular weight: 129501 Da (x * 129501, calculated from sequence)
pH optimum: 6.5 (hydrolysis of o-nitrophenyl-beta-D-galactoside and lactose)
Temperature optimum: 80 °C (hydrolysis of lactose); 85 °C (hydrolysis of o-nitrophenyl-beta-D-galactoside)
Thermal stability: 80 °C (half-life: 16 h); 90 °C (half-life: 16 min)
Cloning: expression in Escherichia coli

Nakkharat, P.; Haltrich, D. Purification and characterisation of an intracellular enzyme with beta-glucosidase and beta-galactosidase activity from the thermophilic fungus Talaromyces thermophilus CBS 236.58 (2006), J. Biotechnol., 123, 304-313.
Organisms: Thermomyces dupontii, Thermomyces dupontii CBS 236.58
Protein: CBS 236.58 [Thermomyces dupontii, Thermomyces dupontii CBS 236.58]
Substrates and products: lactose + H2O -> D-glucose + D-galactose [Thermomyces dupontii, Thermomyces dupontii CBS 236.58]; the enzyme is active with both glucosides such as cellobiose and galactosides including lactose. Based on the catalytic efficiencies determined glucosides are preferred substrates. In addition to its hydrolytic activity, the enzyme shows a significant transferase activity which results in formation of galacto-oligosaccharides [Thermomyces dupontii, Thermomyces dupontii CBS 236.58]
Metals and ions: K+ (activates) [Thermomyces dupontii]; Mg2+ (activates) [Thermomyces dupontii]; Na+ (activates) [Thermomyces dupontii]
Inhibitors (-): galactose [Thermomyces dupontii]; glucose [Thermomyces dupontii]
Subunits: monomer (1 * 50000, SDS-PAGE) [Thermomyces dupontii]
Molecular weight: 50000 Da (1 * 50000, SDS-PAGE) [Thermomyces dupontii]
pH optimum: 5.5-6 [Thermomyces dupontii]
Temperature optimum: 50 °C [Thermomyces dupontii]
pI: 4.5-4.6 [Thermomyces dupontii]
Names used: BGL1 [Thermomyces dupontii]

Rojas, A.L.; Nagem, R.A.; Neustroev, K.N.; Arand, M.; Adamska, M.; Eneyskaya, E.V.; Kulminskaya, A.A.; Garratt, R.C.; Golubev, A.M.; Polikarpov, I. Crystal structures of beta-galactosidase from Penicillium sp. and its complex with galactose (2004), J. Mol. Biol., 343, 1281-1292.
Organisms: Penicillium sp.
Post-translational modification: glycoprotein (containing seven N-linked oligosaccharide chains)
Crystal structure: crystallographic structures of Penicillium sp. beta-galactosidase and its complex with galactose solved by the SIRAS quick cryo-soaking technique at 1.9 A and 2.1 A resolution, respectively

Skalova, T.; Dohnalek, J.; Spiwok, V.; Lipovova, P.; Vondrackova, E.; Petrokova, H.; Duskova, J.; Strnad, H.; Kralova, B.; Hasek, J. Cold-active beta-galactosidase from Arthrobacter sp. C2-2 forms compact 660 kDa hexamers: crystal structure at 1.9A resolution (2005), J. Mol. Biol., 353, 282-294.
Organisms: Arthrobacter sp., Arthrobacter sp. C2-2
Subunits: hexamer [Arthrobacter sp.]
Molecular weight: 660000 Da [Arthrobacter sp.]
Crystal structure: crystal structure at 1.9 A resolution [Arthrobacter sp.]

Nakagawa, T.; Ikehata, R.; Uchino, M.; Miyaji, T.; Takano, K.; Tomizuka, N. Cold-active acid beta-galactosidase activity of isolated psychrophilic-basidiomycetous yeast Guehomyces pullulans (2006), Microbiol. Res., 161, 75-79.
Organisms: Tausonia pullulans, Tausonia pullulans R1
Substrates and products: lactose + H2O -> D-glucose + D-galactose [Tausonia pullulans, Tausonia pullulans R1]; o-nitrophenyl-beta-D-galactoside + H2O -> o-nitrophenol + beta-D-galactose [Tausonia pullulans, Tausonia pullulans R1]
Localisation: extracellular [Tausonia pullulans]
pH optimum: 4 [Tausonia pullulans]
pH range: 3-7 (pH 3.0: about 90% of maximal activity, pH 7.0: about 40% of maximal activity) [Tausonia pullulans]
Temperature optimum: 50 °C [Tausonia pullulans]
Temperature range: 20-60 °C (20°C: about 50% of maximal activity, 60°C: about 40% of maximal activity) [Tausonia pullulans]
pH stability: 7 (6 h, stable up to) [Tausonia pullulans]; 8 (6 h, about 75% of maximal activity) [Tausonia pullulans]
Thermal stability: 30 °C (1 h, stable up to) [Tausonia pullulans]; 40 °C (1 h, about 50% loss of activity) [Tausonia pullulans]
Application: nutrition (the cold-active acid beta-galactosidase can be applied to the food industries, removal of lactose from refrigerated milk for people who are lactose intolerant and conversion of the lactose to glucose and galactose, which are more fermentable sugars than lactose, in whey) [Tausonia pullulans]
Names used: Acid beta-galactosidase [Tausonia pullulans]

Balasubramaniam, S.; Lee, H.C.; Lazan, H.; Othman, R.; Ali, Z.M. Purification and properties of a beta-galactosidase from carambola fruit with significant activity towards cell wall polysaccharides (2005), Phytochemistry, 66, 153-163.
Organisms: Averrhoa carambola
Protein: L. cv. B10
Substrates and products: beta-galactosidase I is substantially active in hydrolyzing the endogenous wall polymers (1->4)beta-linked spruce galactan at a rate twice as rapid as that against the (1->3)beta-linked gum arabic galactan and (1->6)beta-linked gum arabic galactan; nitrophenyl beta-D-galactoside + H2O -> nitrophenol + beta-D-galactose; o-nitrophenyl-beta-D-galactoside + H2O -> o-nitrophenol + beta-D-galactose (beta-galactosidase I); o-nitrophenyl-beta-D-galactoside + H2O -> o-nitrophenol + beta-D-galactose (beta-galactosidase II); o-nitrophenyl-beta-D-galactoside + H2O -> o-nitrophenol + beta-D-galactose (beta-galactosidase III); o-nitrophenyl-beta-D-galactoside + H2O -> o-nitrophenol + beta-D-galactose (beta-galactosidase IV)
KM: 2 mM for nitrophenyl beta-D-galactoside (37°C, pH 4.1,beta-galactosidase IV); 3.3 mM for nitrophenyl beta-D-galactoside (37°C, pH 4.1,beta-galactosidase III); 4.2 mM for nitrophenyl beta-D-galactoside (37°C, pH 4.1,beta-galactosidase II); 21.7 mM for nitrophenyl beta-D-galactoside (37°C, pH 4.1,beta-galactosidase I)
Specific activity: 332 µmol/min/mg
Source tissue: fruit
Subunits: dimer (1 * 48000 + 1 * 36000, beta-galactosidase I, SDS-PAGE)
Molecular weight: 36000 Da (1 * 48000 + 1 * 36000, beta-galactosidase I, SDS-PAGE); 48000 Da (1 * 48000 + 1 * 36000, beta-galactosidase I, SDS-PAGE); 58000 Da (beta-galactosidase III, gel filtration); 77000 Da (beta-galactosidase II, gel filtration); 84000 Da (beta-galactosidase I, gel filtration); 130000 Da (beta-galactosidase IV, gel filtration)
pH optimum: 3-4 (beta-galactosidase IV); 3-4 (beta-galactosidase I); 3-4 (beta-galactosidase II); 3-4 (beta-galactosidase III)
pI: 7.2 (isoelectric focusing beta-galactosidase I)
Thermal stability: 65 °C (beta-galactosidase I is unstable at); 65 °C (beta-galactosidase II is unstable at); 65 °C (beta-galactosidase III is unstable at); 65 °C (beta-galactosidase IV is unstable at)
Purification: beta-galactosidase I
Names used: beta-galactosidase I (predominant isoform); beta-galactosidase II; beta-galactosidase III; beta-galactosidase IV